ZNF280C
Organism: Homo sapiens
Identifier: Q8ND82
Protein name: Zinc finger protein 280C

Regulation collected from pathway and interaction resources:
ATM (Serine-protein kinase ATM) acts on ZNF280C [SPIKE; PMID 17525332]
ATR (Serine/threonine-protein kinase ATR) acts on ZNF280C [SPIKE; PMID 18077418]
FOXP3 (Forkhead box protein P3) regulates transcription of ZNF280C [HTRIdb; PMID 20554955]
Binding partners, no direction known: CBX1 [HINT, HuRI, IntAct; PMID 35271311, 32296183]; CBX3 [HINT, HuRI, IntAct; PMID 33961781, 32296183]

Intercellular roles and location: intracellular